Transcription factor: HES4 (hes family bHLH transcription factor 4)
Species: Homo sapiens
Database: CollecTRI
Content: signed transcription factor to target gene interactions collected from curated and text-mined resources

Activated targets (1):
- ASCL1 (achaete-scute family bHLH transcription factor 1): Pavlidis2021; PMID 25480889

Repressed targets (1):
- CDKN1A (cyclin dependent kinase inhibitor 1A): Pavlidis2021; PMID 25480889
